EC 2.3.3.16: citrate synthase (unknown stereospecificity) (BRENDA) (part 5 of 5)
Reaction: acetyl-CoA + H2O + oxaloacetate = citrate + CoA

Nishio, K.; Mizushima, T. Structural and biochemical characterization of mitochondrial citrate synthase 4 from Arabidopsis thaliana (2020), Acta Crystallogr. Sect. F, 76, 109-115 .
Organisms: Arabidopsis thaliana
Protein: CSY4 (P20115) (isoform CSY4)
Inhibitors (-): ATP (10 mM, 83% inhibition); NADH (5 mM, 5% inhibition)
Localisation: mitochondrion
Subunits: dimer (crystallization data)
Crystal structure: structure of apo-CSY4, at 2.69 A resolution. Dimerization of AtCSY4 is mainly mediated by alpha-helices H6, H7, H8, H12 and H13 from one molecule upon interaction with the corresponding alpha-helices from another molecule. The N-terminal (H1, H2, S1 and S2) and C-terminal (H20 and S6) regions are also important in dimerization
Cloning: codon-optimized expression in Escherichia coli
Names used: CSY4

BRENDA reference 755951
Organisms: Homo sapiens
Function: physiological function (enzymatic activities of citrate synthase and isocitrate dehydrogenase IDH2 are significantly reduced in methyl 4 phenylpyridinium treatment cells, while protein acetylation of citrate synthase and IDH2 increase. Overexpressed sirtuin SIRT3 partially reverses at least, the decline of citrate synthase activity and the increase of citrate synthase protein acetylation)
Source tissue: SH-SY5Y cell
Post-translational modification: SIRT3 deacetylates and activates citrate synhase activity

Lee, S.H.; Kim, K.J. Crystal structure and biochemical properties of msed_0281, the citrate synthase from Metallosphaera sedula (2019), Biochem. Biophys. Res. Commun., 509, 722-727 .
Organisms: Metallosphaera sedula, Metallosphaera sedula DSM 5348
Protein: Msed_1522 (A4YGX6) [Metallosphaera sedula, Metallosphaera sedula DSM 5348]
Substrates and products: acetyl-CoA + H2O + oxaloacetate -> citrate + CoA [Metallosphaera sedula, Metallosphaera sedula DSM 5348]
Inhibitors (-): ATP (noncompetitive) [Metallosphaera sedula]; citrate (competitive) [Metallosphaera sedula]
Ki: 2.4 mM for citrate (pH not specified in the publication, temperature not specified in the publication) [Metallosphaera sedula]; 8.93 mM for ATP (pH not specified in the publication, temperature not specified in the publication) [Metallosphaera sedula]
KM: 0.032 mM for oxaloacetate (pH not specified in the publication, temperature not specified in the publication) [Metallosphaera sedula]; 0.089 mM for acetyl-CoA (pH not specified in the publication, temperature not specified in the publication) [Metallosphaera sedula]
kcat: 6.92 s-1 for oxaloacetate (pH not specified in the publication, temperature not specified in the publication) [Metallosphaera sedula]; 8.51 s-1 for acetyl-CoA (pH not specified in the publication, temperature not specified in the publication) [Metallosphaera sedula]
Crystal structure: structure of the complex with acetyl-CoA, to 1.72 A resolution. Residues His218, His258, and Asp313 are located at the active site. The pantothenic acid part of acetyl-CoA is stabilized by the main chain of Gly255 and side chain of Asp313 by direct and water mediated hydrogen binding networks. The acetyl group in the acetyl-CoA tail is stabilized by two carbonyl group at the main chain of Pro216 and Gly219 through water-mediated hydrogen bonds [Metallosphaera sedula]

Murakami, M.; Kouyama, T. Crystal structures of two isozymes of citrate synthase from Sulfolobus tokodaii strain 7 (2016), Biochem. Res. Int., 2016, 7560919 .
Organisms: Sulfurisphaera tokodaii, Sulfurisphaera tokodaii DSM 16993
Protein: gltA (Q96ZM7), gltA (Q974S5) (gltA (Q96ZM7): product of gene St1805; gltA (Q974S5): product of gene St0587) [Sulfurisphaera tokodaii, Sulfurisphaera tokodaii DSM 16993]
Thermal stability: 95 °C (5 min, about 2% loss of activity) [Sulfurisphaera tokodaii]
Crystal structure: structure at 2.0 A resolution. Residues His184, His259, Arg268, Arg339, and Arg359', which are important residues for substrate binding, are exposed to the inner surface of the open cleft [Sulfurisphaera tokodaii]; structure at 2.7 A resolution. Putative substrate-binding residues His180, His215, His254, Arg263, Arg335, and Arg354' are structurally conserved [Sulfurisphaera tokodaii]
Cloning: expression in Escherichia coli [Sulfurisphaera tokodaii]
Names used: gltA [Sulfurisphaera tokodaii]; St0589 [Sulfurisphaera tokodaii]; St1805 [Sulfurisphaera tokodaii]

Berge, M.; Pezzatti, J.; Gonzalez-Ruiz, V.; Degeorges, L.; Mottet-Osman, G.; Rudaz, S.; Viollier, P.H. Bacterial cell cycle control by citrate synthase independent of enzymatic activity (2020), eLife, 9, e52272 .
Organisms: Caulobacter vibrioides, Caulobacter vibrioides NA1000
Protein: CCNA_01983 (A0A0H3C985) [Caulobacter vibrioides, Caulobacter vibrioides NA1000]
Function: physiological function (loss of CitA promotes the accumulation of active CtrA, an essential cell cycle transcriptional regulator that maintains cells in G1-phase, provided that the (p)ppGpp alarmone is present. The enzymatic activity of CitA is dispensable for CtrA control, and functional citrate synthase paralogs cannot replace CitA in promoting S-phase entry. CitA is able to complement an Escherichia coli GltA mutant) [Caulobacter vibrioides]
Names used: CCNA_01983 [Caulobacter vibrioides]; CitA [Caulobacter vibrioides]

Li, D.; Pang, L.; Yuan, P.; Zheng, P.; Huai, B.; Yao, M.; Kang, Z.; Liu, J. A novel citrate synthase isoform contributes infection and stress resistance of the stripe rust fungus (2018), Environ. Microbiol., 20, 4037-4050 .
Organisms: Puccinia striiformis f. sp. tritici
Metals and ions: K+ (0.5 mM, 20% increase in activity)
Inhibitors (-): Cu2+ (87% decrease in activity)
Function: physiological function (overexpression of CS1 in Escherichia coli enhances its growth under salt stress. Silencing of CS1 reduces fungal biomass at the middle stage of Puccinia striiformis infection, restricts fungal growth and development)
Expression: CS1 is expressed differentially in nongerminated urediniospores and Pst-infected wheat leaves. The enzyme activity significantly increases upon germination compared with nongerminated urediniospores
Localisation: mitochondrion
Subunits: octamer (8 * 55001, calculated from sequence, 8 * 70000, SDS-PAGE of recombinant protein)
Molecular weight: 494770 Da (gel filtration)
pH optimum: 8
Temperature optimum: 20 °C
pI: 9.1 (calculated from sequence)
Cloning: expression in Escherichia coli
Names used: CS1

Venkat, S.; Chen, H.; McGuire, P.; Stahman, A.; Gan, Q.; Fan, C. Characterizing lysine acetylation of Escherichia coli type II citrate synthase (2019), FEBS J., 286, 2799-2808 .
Organisms: Escherichia coli
Substrates and products: acetyl-CoA + H2O + oxaloacetate -> citrate + CoA
Inhibitors (-): NADH (0.1 M, 92% inhibition of wild-type, 25% inhibition of K283 acetylated variant, 88% inhibition of K295 acetylated variant, 7% inhibition of K168 acetylated variant)
KM: 0.021 mM for oxaloacetate (wild-type, pH 7.8, 25°C); 0.023 mM for oxaloacetate (K283 acetylated variant, pH 7.8, 25°C); 0.025 mM for oxaloacetate (K168 acetylated variant, pH 7.8, 25°C); 0.032 mM for acetyl-CoA (K283 acetylated variant, pH 7.8, 25°C); 0.032 mM for oxaloacetate (K295 acetylated variant, pH 7.8, 25°C); 0.098 mM for acetyl-CoA (wild-type, pH 7.8, 25°C); 0.145 mM for acetyl-CoA (K168 acetylated variant, pH 7.8, 25°C); 0.478 mM for acetyl-CoA (K295 acetylated variant, pH 7.8, 25°C)
kcat: 56 s-1 for oxaloacetate (K295 acetylated variant, pH 7.8, 25°C); 89 s-1 for oxaloacetate (K168 acetylated variant, pH 7.8, 25°C); 92 s-1 for oxaloacetate (wild-type, pH 7.8, 25°C); 114 s-1 for oxaloacetate (K283 acetylated variant, pH 7.8, 25°C)
Function: metabolism (recombinant wild-type CS has no detectable acetylation. Acetylation of lysine residues does not result in significantly different activities with that of the wild-type, except for residues K283 and K295. Acetylation at K283 increases the activity by nearly twofold, while acetylation at K295 decreased the activity by about 10fold. CS can be acetylated by acetyl-phosphate chemically, and be deacetylated by the CobB deacetylase)
Cloning: expression in Escherichia coli

Ge, Y.; Hou, S.; Jiang, L.; Su, F.; Wang, P. Expression and characterization of a thermostable citrate synthase from Microcystis aeruginosa PCC7806 (2019), FEMS Microbiol. Lett., 366, fnz236 .
Organisms: Microcystis aeruginosa
Protein: A8YCJ7
Substrates and products: acetyl-CoA + H2O + oxaloacetate -> citrate + CoA
Inhibitors (-): Co2+ (2 mM, 50% residual activity); Cu2+ (2 mM, 12% residual activity); Mg2+ (2 mM, 0.29% residual activity); Mn2+ (2 mM, 72% residual activity); Ni2+ (2 mM, 71% residual activity); Zn2+ (2 mM, 27% residual activity)
KM: 0.0116 mM for acetyl-CoA (pH 8.0, 25°C); 0.103 mM for oxaloacetate (pH 8.0, 25°C)
kcat: 17.1 s-1 for acetyl-CoA (pH 8.0, 25°C); 24.5 s-1 for oxaloacetate (pH 8.0, 25°C)
kcat/KM: 238 mM-1 s-1 for oxaloacetate (pH 8.0, 25°C); 1474 mM-1 s-1 for acetyl-CoA (pH 8.0, 25°C)
pH optimum: 8.2
Temperature optimum: 30 °C
Thermal stability: 50 °C (20 min, 11% loss of activity); 55 °C (half-life about 35 min)
Cloning: expression in Escherichia coli
Purification: recombinant protein

Liu, X.; Ma, Q.; Sun, X.; Lu, M.; Ehsan, M.; Hasan, M.; Xu, L.; Yan, R.; Song, X.; Li, X. Effects of recombinant Toxoplasma gondii citrate synthase I on the cellular functions of murine macrophages in vitro (2017), Front. Microbiol., 8, 1376 .
Organisms: Toxoplasma gondii
Function: physiological function (recombinant enzyme binds to murine macrophages, with low concentrations (5-10 microg/ml) enhancing phagocytosis and high levels (80 microg/ml) inhibiting phagocytosis. The secretion of interleukin-10, interleukin-1beta, transforming growth factor-beta1 and tumor necrosis factor-alpha of macrophages increase after the cells are incubated with CSI. Secretion of NO and cell proliferation of the macrophages are substantially reduced)
Subunits: x * 60000, SDS-PAGE
Names used: CSI

BRENDA reference 756858
Organisms: Coregonus clupeaformis
Protein: A0A411JM49
Expression: warm acclimation decreases citrate synthase activity in liver and elevates both citrate synthase and cytochrome c oxidase activities in red muscle. Induction of hyperthyroidism in warm-acclimated fish stimulates a significant increase in liver citrate synthase and heart cytochrome c oxidase activities, and a decrease in the activity of both enzymes in red muscle. No change in citrate synthase or cytochrome c oxidase activities is observed following cold acclimation in either the presence or absence of exogenous thyroid hormones
Source tissue: heart; liver; muscle (red and white muscle)

Mustafa, G.; Arif, R.; Bukhari, S.A.; Ali, M.; Sharif, S.; Atta, A. Structural and functional annotation of citrate synthase from Aspergillus niger ANJ-120 (2018), Pak. J. Pharm. Sci., 31, 709-717 .
Organisms: Aspergillus niger, Aspergillus niger ANJ-120
Protein: T1SGS1 [Aspergillus niger, Aspergillus niger ANJ-120]
Crystal structure: structural modeling and functional annotation [Aspergillus niger]

McManus, T.J.; Wells, S.A.; Walker, A.B. Salt bridge impact on global rigidity and thermostability in thermophilic citrate synthase (2019), Phys. Biol., 17, 016002 .
Organisms: Saccharolobus solfataricus, Saccharolobus solfataricus DSM 1617, Thermoplasma acidophilum, Thermus thermophilus, Thermus thermophilus DSM 579
Protein: gltA (P80148) [Saccharolobus solfataricus, Saccharolobus solfataricus DSM 1617]; gltA (P21553) [Thermoplasma acidophilum]; TTHA1343 (Q5SIM6) [Thermus thermophilus, Thermus thermophilus DSM 579]
Crystal structure: comparison of rigidity in citrate synthases from thermophiles to investgate the relationship between rigidity and thermostability. The increase in rigidity does not detract from the functional flexibility of the active site in all systems once their respective temperature range has been reached. In hyperthermophiles, salt bridges have stabilising roles in the active site, occuring in close proximity to key residues involved in catalysis and binding of the protein [Thermus thermophilus]; comparison of rigidity in citrate synthases from thermophiles to investigate the relationship between rigidity and thermostability. The increase in rigidity does not detract from the functional flexibility of the active site in all systems once their respective temperature range has been reached. In hyperthermophiles, salt bridges have stabilising roles in the active site, occuring in close proximity to key residues involved in catalysis and binding of the protein [Thermoplasma acidophilum, Saccharolobus solfataricus]
Names used: TTHA1343 [Thermus thermophilus]

Han, D.; Wang, Y.; Zhang, Z.; Pu, Q.; Ding, H.; Han, J.; Fan, T.; Bai, X.; Yang, G. Isolation and functional analysis of MxCS3 a gene encoding a citrate synthase in Malus xiaojinensis, with functions in tolerance to iron stress and abnormal flower in transgenic Arabidopsis thaliana (2017), Plant Growth Regul., 82, 479-489 .
Organisms: Malus baccata var. xiaojinensis
Protein: CS1 (F4ZC76)
Function: physiological function (expression in Arabidopsis thaliana improves Fe stress tolerance and leads to increased fresh weight, root length, CS activity, and increased contents of chlorophyll, citrate acid, Fe and Zn, especially when dealt with Fe stress. Ectopic expression of CS3 results in abnormal flowers in transgenic Arabidopsis thaliana)
Expression: down-regulated (expression is highly affected by Fe stress, indoleacetic acid and abscisic acid treatment of seedling)
Localisation: membrane (cytoplasmic membrane); mitochondrion
Source tissue: leaf (high expression level); phloem (high expression level); root (high expression level)
Subunits: x * 26300, calculated from sequence
pI: 9.5 (calculated from sequence)
Names used: CS3

Lee, S.; Son, H.; Kim, K. Structural insights into the inhibition properties of archaeon citrate synthase from Metallosphaera sedula (2019), PLoS ONE, 14, e0212807 .
Organisms: Metallosphaera sedula, Metallosphaera sedula DSM 5348
Protein: Msed_1522 (A4YGX6) [Metallosphaera sedula, Metallosphaera sedula DSM 5348]
Substrates and products: acetyl-CoA + H2O + oxaloacetate -> citrate + CoA [Metallosphaera sedula, Metallosphaera sedula DSM 5348]
Inhibitors (-): ATP (noncompetitive) [Metallosphaera sedula]; citrate (product inhibition, competitive. Citrate binds tightly to the substrate binding site and its binding induces a compact closed conformation) [Metallosphaera sedula]; NADH (noncompetitive) [Metallosphaera sedula]
Ki: 4.34 mM for ATP (substrate oxaloacetate, pH 8.0, 25°C) [Metallosphaera sedula]; 4.41 mM for NADH (substrate oxaloacetate, pH 8.0, 25°C) [Metallosphaera sedula]; 7.19 mM for citrate (substrate oxaloacetate, pH 8.0, 25°C) [Metallosphaera sedula]; 7.96 mM for NADH (substrate acetyl-CoA, pH 8.0, 25°C) [Metallosphaera sedula]
KM: 0.0165 mM for acetyl-CoA (pH 8.0, 25°C) [Metallosphaera sedula]; 0.0414 mM for oxaloacetate (pH 8.0, 25°C) [Metallosphaera sedula]
kcat: 7.62 s-1 for oxaloacetate (pH 8.0, 25°C) [Metallosphaera sedula]; 8.56 s-1 for acetyl-CoA (pH 8.0, 25°C) [Metallosphaera sedula]
kcat/KM: 184 mM-1 s-1 for oxaloacetate (pH 8.0, 25°C) [Metallosphaera sedula]; 519 mM-1 s-1 for acetyl-CoA (pH 8.0, 25°C) [Metallosphaera sedula]
Crystal structure: crystal structure at 1.7 A resolution. Like other Type-I CS, citrate synthase functions as a dimer and each monomer consists of a large domain and a small domain. The oxaloacetate binding site locates at the cleft between the two domains, and the active site is more closed upon binding of the oxaloacetate substrate than binding of the citrate product [Metallosphaera sedula]
Names used: Msed_1522 [Metallosphaera sedula]

Ge, Y.D.; Jiang, L.L.; Hou, S.L.; Su, F.Z.; Wang, P.; Zhang, G. Heteroexpression and biochemical characterization of thermostable citrate synthase from the cyanobacteria Anabaena sp. PCC7120 (2020), Protein Expr. Purif., 168, 105565 .
Organisms: Nostoc sp. PCC 7120 = FACHB-418
Protein: Q9R6Y4
Substrates and products: acetyl-CoA + H2O + oxaloacetate -> citrate + CoA
Metals and ions: Mg2+ (2 mM, 111% of initial activity)
Inhibitors (-): ADP (5 mM, 64.8% residual activity); AMP (5 mM, 60% residual activity); ATP (5 mM, 89% residual activity); Cu2+ (2 mM, almost complete loss of activity); dithiothreitol (2 mM, almost complete loss of activity); EDTA (2 mM, 59% residual activity); NADH (5 mM, 45% residual activity); Ni2+ (2 mM, 74% residual activity); Zn2+ (2 mM, 16.8% residual activity)
KM: 0.018 mM for acetyl-CoA (pH 8.0, 25°C); 0.138 mM for oxaloacetate (pH 8.0, 25°C)
kcat: 23 s-1 for acetyl-CoA (pH 8.0, 25°C); 31.9 s-1 for oxaloacetate (pH 8.0, 25°C)
kcat/KM: 230 mM-1 s-1 for oxaloacetate (pH 8.0, 25°C); 1270 mM-1 s-1 for acetyl-CoA (pH 8.0, 25°C)
Subunits: dimer (2 * 44162.7, MALDI-TOF, 2 * 43000, SDS-PAGE)
Molecular weight: 88533 Da (MALDI-TOF)
pH optimum: 9
Temperature optimum: 25 °C
Thermal stability: 60 °C (half-life about 6.5 h)
Cloning: expression in Escherichia coli

Ito, S.; Koyama, N.; Osanai, T. Citrate synthase from Synechocystis is a distinct class of bacterial citrate synthase (2019), Sci. Rep., 9, 6038 .
Organisms: Synechocystis sp. PCC 6803
Protein: gltA (Q59977)
Substrates and products: acetyl-CoA + H2O + oxaloacetate => citrate + CoA
Activators (+): CaCl2 (100 mM, 151% increase in activity); KCl (100 mM, 88% increase in activity. Activation is pH dependent); MgCl2 (100 mM, 291% increase in activity); NaCl (100 mM, 105% increase in activity)
Inhibitors (-): 2-oxoglutarate (5 mM, 2% residual activity); citrate (5 mM, 1% residual activity); Mn2+ (100 mM, 48% residual activity); phosphoenolpyruvate (5 mM, 14% residual activity)
KM: 0.073 mM for oxaloacetate (presence of 5 mM ADP, pH 7.5, 37°C); 0.091 mM for oxaloacetate (pH 7.5, 37°C); 0.108 mM for oxaloacetate (presence of 5 mM phosphoenolpyruvate, pH 7.5, 37°C); 0.153 mM for acetyl-CoA (presence of 5 mM ADP, pH 7.5, 37°C); 0.194 mM for acetyl-CoA (presence of 5 mM phosphoenolpyruvate, pH 7.5, 37°C); 0.22 mM for acetyl-CoA (pH 7.5, 37°C)
kcat: 1.42 s-1 for acetyl-CoA (presence of 5 mM phosphoenolpyruvate, pH 7.5, 37°C); 1.53 s-1 for oxaloacetate (presence of 5 mM phosphoenolpyruvate, pH 7.5, 37°C); 2.51 s-1 for acetyl-CoA (pH 7.5, 37°C); 2.76 s-1 for oxaloacetate (pH 7.5, 37°C); 2.99 s-1 for acetyl-CoA (presence of 5 mM ADP, pH 7.5, 37°C); 3.35 s-1 for oxaloacetate (presence of 5 mM ADP, pH 7.5, 37°C)
kcat/KM: 7.4 mM-1 s-1 for acetyl-CoA (presence of 5 mM phosphoenolpyruvate, pH 7.5, 37°C); 12.1 mM-1 s-1 for acetyl-CoA (pH 7.5, 37°C); 14.2 mM-1 s-1 for oxaloacetate (presence of 5 mM phosphoenolpyruvate, pH 7.5, 37°C); 19.9 mM-1 s-1 for acetyl-CoA (presence of 5 mM ADP, pH 7.5, 37°C); 30.5 mM-1 s-1 for oxaloacetate (pH 7.5, 37°C); 45.65 mM-1 s-1 for oxaloacetate (presence of 5 mM ADP, pH 7.5, 37°C)
pH optimum: 7.5
Temperature optimum: 37 °C
Cloning: expression in Escherichia coli
Names used: sll0401